hsa-miR-520e
Mus musculus, miRTarBase

Content: experimentally tested microRNA to target interactions; genes are those of the organism named

Weak evidence from HITS-CLIP聽, PMID 24038734 (1):
Map1b
